labdenediol and sclareol biosynthesis (MetaCyc pathway; reactions matched in BKMS-react)

- sclareol synthase (EC 4.2.3.141); manool synthase (EC 4.2.3.B31): (13E)-8alpha-hydroxylabd-13-en-15-yl diphosphate + H2O = sclareol + diphosphate
   note: natural substrates
   ids: MetaCyc RXN-9454; BRENDA BR50478
-  (EC 4.2.3): (13E)-8alpha-hydroxylabd-13-en-15-yl diphosphate + H2O = (13E)-labdene-8alpha,15-diol + diphosphate
   note: natural substrates
   ids: MetaCyc RXN18C3-50
Gene names in square brackets are Swiss-Prot proteins with that EC number.